Curated chemical-gene interactions, Comparative Toxicogenomics Database (part 42 of 72)
Organism: Homo sapiens

- [[Gasoline co-treated with Ethanol] results in increased abundance of [the compound co-treated with Polycyclic Aromatic Hydrocarbons]] which results in decreased expression of PAGR1 mRNA (PMID 29432896)
- [[Gasoline co-treated with Ethanol] results in increased abundance of [the compound co-treated with Polycyclic Aromatic Hydrocarbons]] which results in decreased expression of PAIP2 mRNA (PMID 29432896)
- [Air Pollutants results in increased abundance of the compound] which results in increased expression of PAK1IP1 mRNA (PMID 38156290)
- [[Gasoline co-treated with isobutyl alcohol] results in increased abundance of [the compound co-treated with Polycyclic Aromatic Hydrocarbons]] which results in decreased expression of PAK1IP1 mRNA (PMID 29432896)
- 2-methyl-2H-pyrazole-3-carboxylic acid (2-methyl-4-o-tolylazophenyl)amide inhibits the reaction [the compound results in decreased expression of PAK4 mRNA] (PMID 28655636)
- [Air Pollutants results in increased abundance of the compound] which results in decreased expression of PALB2 mRNA (PMID 37586242)
- [Air Pollutants results in increased abundance of the compound analog] which results in decreased expression of PALM mRNA (PMID 38156290)
- [Air Pollutants results in increased abundance of the compound] which results in decreased expression of PALM mRNA (PMID 38156290)
- [Air Pollutants results in increased abundance of the compound] which results in increased expression of PALM mRNA (PMID 37586242)
- [Air Pollutants results in increased abundance of the compound] which results in decreased expression of PALM3 mRNA (PMID 38156290)
- [Air Pollutants results in increased abundance of the compound analog] which results in decreased expression of PALMD mRNA (PMID 38156290)
- [Air Pollutants results in increased abundance of the compound] which results in decreased expression of PALMD mRNA (PMID 38156290)
- [Air Pollutants results in increased abundance of the compound] which results in decreased expression of PALS1 mRNA (PMID 37586242)
- [Air Pollutants results in increased abundance of the compound] which results in decreased expression of PAM mRNA (PMID 37586242)
- [[Gasoline co-treated with Ethanol] results in increased abundance of [the compound co-treated with Polycyclic Aromatic Hydrocarbons]] which results in increased expression of PAM16 mRNA (PMID 29432896)
- [Air Pollutants results in increased abundance of the compound] which results in decreased expression of PAMR1 mRNA (PMID 37586242)
- [Air Pollutants results in increased abundance of the compound] which results in decreased expression of PAN3 mRNA (PMID 37586242)
- [Air Pollutants results in increased abundance of the compound] which results in decreased expression of PANK1 mRNA (PMID 37586242)
- [Vehicle Emissions results in increased abundance of the compound] which affects the expression of PANK2 mRNA (PMID 36877189)
- [Air Pollutants results in increased abundance of the compound] which results in decreased expression of PANX1 mRNA (PMID 37586242)
- 2-methyl-2H-pyrazole-3-carboxylic acid (2-methyl-4-o-tolylazophenyl)amide inhibits the reaction [the compound results in increased expression of PANX2 mRNA] (PMID 28655636)
- [Vehicle Emissions results in increased abundance of the compound] which results in increased expression of PAPLN mRNA (PMID 36877189)
- [Air Pollutants results in increased abundance of the compound analog] which results in decreased expression of PAPPA mRNA (PMID 38156290)
- [Air Pollutants results in increased abundance of the compound] which results in decreased expression of PAPPA mRNA (PMID 38156290)
- [Air Pollutants results in increased abundance of the compound] which results in decreased expression of PAPSS1 mRNA (PMID 37586242)
- [Air Pollutants results in increased abundance of the compound] which results in decreased expression of PAPSS2 mRNA (PMID 37586242)
- [Air Pollutants results in increased abundance of the compound] which results in decreased expression of PAQR3 mRNA (PMID 37586242)
- [Air Pollutants results in increased abundance of the compound] which results in decreased expression of PAQR4 mRNA (PMID 38156290)
- [[Gasoline co-treated with 1-Butanol] results in increased abundance of [the compound co-treated with Polycyclic Aromatic Hydrocarbons]] which results in decreased expression of PAQR4 mRNA (PMID 29432896)
- [Air Pollutants results in increased abundance of the compound analog] which results in increased expression of PAQR5 mRNA (PMID 38156290)
- [Air Pollutants results in increased abundance of the compound] which results in decreased expression of PAQR5 mRNA (PMID 37586242)
- [Air Pollutants results in increased abundance of the compound] which results in increased expression of PAQR5 mRNA (PMID 38156290)
- [Air Pollutants results in increased abundance of the compound] which results in decreased expression of PAQR8 mRNA (PMID 37586242)
- [Vehicle Emissions results in increased abundance of the compound] which results in decreased expression of PARD3 mRNA (PMID 36877189)
- [Air Pollutants results in increased abundance of the compound] which results in decreased expression of PARD3B mRNA (PMID 38156290)
- [Air Pollutants results in increased abundance of the compound] which results in decreased expression of PARD6A mRNA (PMID 38156290)
- [Air Pollutants results in increased abundance of the compound] which results in decreased expression of PARK7 mRNA (PMID 37586242)
- [Air Pollutants results in increased abundance of the compound] which results in decreased expression of PARLP2 mRNA (PMID 38156290)
- [Air Pollutants results in increased abundance of the compound] which results in decreased expression of PARN mRNA (PMID 37586242)
- [Air Pollutants results in increased abundance of the compound] which results in decreased expression of PARP1 mRNA (PMID 37586242)
- [Air Pollutants results in increased abundance of the compound analog] which results in decreased expression of PARP10 mRNA (PMID 38156290)
- [Air Pollutants results in increased abundance of the compound] which results in decreased expression of PARP10 mRNA (PMID 38156290)
- [Vehicle Emissions results in increased abundance of the compound] which results in decreased expression of PARP10 mRNA (PMID 36877189)
- [Air Pollutants results in increased abundance of the compound analog] which results in increased expression of PARP11 mRNA (PMID 38156290)
- [Air Pollutants results in increased abundance of the compound] which results in increased expression of PARP11 mRNA (PMID 38156290)
- [Air Pollutants results in increased abundance of the compound] which results in increased expression of PARP14 mRNA (PMID 37586242)
- [Air Pollutants results in increased abundance of the compound] which results in increased expression of PARP15 mRNA (PMID 37586242)
- [Air Pollutants results in increased abundance of the compound] which results in decreased expression of PARP2 mRNA (PMID 37586242)
- [Air Pollutants results in increased abundance of the compound] which results in decreased expression of PARP4 mRNA (PMID 37586242)
- [Air Pollutants results in increased abundance of the compound] which results in increased expression of PARP6 mRNA (PMID 38156290)
- [Air Pollutants results in increased abundance of the compound analog] which results in increased expression of PARP8 mRNA (PMID 38156290)
- [Air Pollutants results in increased abundance of the compound analog] which results in increased expression of PARVB mRNA (PMID 38156290)
- [Air Pollutants results in increased abundance of the compound] which results in increased expression of PARVB mRNA (PMID 38156290)
- [Vehicle Emissions results in increased abundance of the compound] which results in increased expression of PATJ mRNA (PMID 36877189)
- [Air Pollutants results in increased abundance of the compound] which results in decreased expression of PAXIP1 mRNA (PMID 37586242)
- 2-methyl-2H-pyrazole-3-carboxylic acid (2-methyl-4-o-tolylazophenyl)amide inhibits the reaction [the compound results in increased expression of PAXIP1-AS2 mRNA] (PMID 28655636)
- [Air Pollutants results in increased abundance of the compound] which results in decreased expression of PBDC1 mRNA (PMID 37586242)
- [[Gasoline co-treated with isobutyl alcohol] results in increased abundance of [the compound co-treated with Polycyclic Aromatic Hydrocarbons]] which results in increased expression of PBDC1 mRNA (PMID 29432896)
- [Air Pollutants results in increased abundance of the compound] which results in decreased expression of PBK mRNA (PMID 37586242)
- [Vehicle Emissions results in increased abundance of the compound] which results in increased expression of PBRM1 mRNA (PMID 36877189)
- [Air Pollutants results in increased abundance of the compound analog] which results in decreased expression of PBX1 mRNA (PMID 38156290)
- [Air Pollutants results in increased abundance of the compound] which results in decreased expression of PBX1 mRNA (PMID 38156290)
- [Air Pollutants results in increased abundance of the compound] which results in decreased expression of PBX3 mRNA (PMID 37586242)
- [Air Pollutants results in increased abundance of the compound analog] which results in decreased expression of PBXIP1 mRNA (PMID 38156290)
- [Air Pollutants results in increased abundance of the compound] which results in decreased expression of PBXIP1 mRNA (PMID 38156290)
- [Vehicle Emissions results in increased abundance of the compound] which results in decreased expression of PBXIP1 mRNA (PMID 36877189)
- [Air Pollutants results in increased abundance of the compound analog] which results in decreased expression of PC mRNA (PMID 38156290)
- [Air Pollutants results in increased abundance of the compound] which results in decreased expression of PC mRNA (PMID 38156290)
- [Air Pollutants results in increased abundance of the compound analog] which results in increased expression of PCAT2 mRNA (PMID 38156290)
- [Air Pollutants results in increased abundance of the compound] which results in increased expression of PCAT2 mRNA (PMID 38156290)
- [Air Pollutants results in increased abundance of the compound] which results in decreased expression of PCBP4 mRNA (PMID 38156290)
- [[Gasoline co-treated with isobutyl alcohol] results in increased abundance of [the compound co-treated with Polycyclic Aromatic Hydrocarbons]] which results in decreased expression of PCCB mRNA (PMID 29432896)
- [Air Pollutants results in increased abundance of the compound] which results in increased expression of PCDH1 mRNA (PMID 37586242, 38156290)
- oxidized-L-alpha-1-palmitoyl-2-arachidonoyl-sn-glycero-3-phosphorylcholine promotes the reaction [the compound affects the expression of PCDH1 mRNA] (PMID 17655762)
- the compound promotes the reaction [oxidized-L-alpha-1-palmitoyl-2-arachidonoyl-sn-glycero-3-phosphorylcholine affects the expression of PCDH1 mRNA] (PMID 17655762)
- [Air Pollutants results in increased abundance of the compound analog] which results in decreased expression of PCDH18 mRNA (PMID 38156290)
- [Air Pollutants results in increased abundance of the compound] which results in decreased expression of PCDH18 mRNA (PMID 37586242, 38156290)
- [Air Pollutants results in increased abundance of the compound] which results in decreased expression of PCDH7 mRNA (PMID 37586242, 38156290)
- [Air Pollutants results in increased abundance of the compound analog] which results in decreased expression of PCDH9 mRNA (PMID 38156290)
- [Air Pollutants results in increased abundance of the compound] which results in decreased expression of PCDH9 mRNA (PMID 38156290)
- 2-methyl-2H-pyrazole-3-carboxylic acid (2-methyl-4-o-tolylazophenyl)amide inhibits the reaction [the compound results in increased expression of PCDHA4 mRNA] (PMID 28655636)
- [Air Pollutants results in increased abundance of the compound] which results in decreased expression of PCDHB10 mRNA (PMID 37586242)
- [Air Pollutants results in increased abundance of the compound] which results in decreased expression of PCDHB14 mRNA (PMID 37586242)
- [Air Pollutants results in increased abundance of the compound] which results in decreased expression of PCDHB16 mRNA (PMID 37586242)
- [Air Pollutants results in increased abundance of the compound] which results in decreased expression of PCDHB2 mRNA (PMID 38156290)
- [Air Pollutants results in increased abundance of the compound] which results in decreased expression of PCDHB5 mRNA (PMID 38156290)
- [[Vehicle Emissions results in increased abundance of the compound] which co-treated with Allergens] results in decreased expression of PCDHGA8 mRNA (PMID 38851342)
- [Air Pollutants results in increased abundance of the compound] which results in increased expression of PCED1B mRNA (PMID 38156290)
- [Air Pollutants results in increased abundance of the compound] which results in increased expression of PCED1B-AS1 mRNA (PMID 37586242)
- [[Gasoline co-treated with 1-Butanol] results in increased abundance of [the compound co-treated with Polycyclic Aromatic Hydrocarbons]] which results in decreased expression of PCID2 mRNA (PMID 29432896)
- [Air Pollutants results in increased abundance of the compound analog] which results in increased expression of PCK2 mRNA (PMID 38156290)
- [Air Pollutants results in increased abundance of the compound] which results in increased expression of PCK2 mRNA (PMID 38156290)
- [[Gasoline co-treated with 1-Butanol] results in increased abundance of [the compound co-treated with Polycyclic Aromatic Hydrocarbons]] which results in increased expression of PCK2 mRNA (PMID 29432896)
- [[Gasoline co-treated with Ethanol] results in increased abundance of [the compound co-treated with Polycyclic Aromatic Hydrocarbons]] which results in increased expression of PCK2 mRNA (PMID 29432896)
- [Gasoline results in increased abundance of [the compound co-treated with Polycyclic Aromatic Hydrocarbons]] which results in increased expression of PCK2 mRNA (PMID 29432896)
- [Vehicle Emissions results in increased abundance of the compound] which results in decreased expression of PCK2 mRNA (PMID 36877189)
- [Air Pollutants results in increased abundance of the compound] which results in decreased expression of PCLAF mRNA (PMID 38156290)
- [Air Pollutants results in increased abundance of the compound analog] which results in increased expression of PCLO mRNA (PMID 38156290)
- [Air Pollutants results in increased abundance of the compound] which results in increased expression of PCLO mRNA (PMID 38156290)
- [Air Pollutants results in increased abundance of the compound] which results in decreased expression of PCMT1 mRNA (PMID 37586242)
- [Air Pollutants results in increased abundance of the compound] which results in increased expression of PCMTD2 mRNA (PMID 35653832)
- [Air Pollutants results in increased abundance of the compound] which results in decreased expression of PCNA mRNA (PMID 37586242)
- [Gasoline results in increased abundance of [the compound co-treated with Polycyclic Aromatic Hydrocarbons]] which results in decreased expression of PCNX1 mRNA (PMID 29432896)
- [Air Pollutants results in increased abundance of the compound analog] which results in increased expression of PCNX2 mRNA (PMID 38156290)
- [Air Pollutants results in increased abundance of the compound] which results in increased expression of PCNX2 mRNA (PMID 38156290)
- [Air Pollutants results in increased abundance of the compound] which results in decreased expression of PCOLCE mRNA (PMID 38156290, 38200189)
- [Air Pollutants results in increased abundance of the compound] which results in decreased expression of PCOLCE2 mRNA (PMID 37586242)
- [Air Pollutants results in increased abundance of the compound] which results in decreased expression of PCOTH mRNA (PMID 37586242)
- [Air Pollutants results in increased abundance of the compound] which results in increased expression of PCP2 mRNA (PMID 37586242)
- [Air Pollutants results in increased abundance of the compound] which results in increased expression of PCP4L1 mRNA (PMID 37586242)
- [Air Pollutants results in increased abundance of the compound] which results in decreased expression of PCSK1N mRNA (PMID 38156290)
- [Air Pollutants results in increased abundance of the compound analog] which results in increased expression of PCSK6 mRNA (PMID 38156290)
- [Air Pollutants results in increased abundance of the compound] which results in decreased expression of PCSK6 mRNA (PMID 38156290)
- [Vehicle Emissions results in increased abundance of the compound] which results in increased expression of PCSK6 mRNA (PMID 36877189)
- [Air Pollutants results in increased abundance of the compound analog] which results in decreased expression of PCSK9 mRNA (PMID 38156290)
- [Air Pollutants results in increased abundance of the compound] which results in decreased expression of PCSK9 mRNA (PMID 38156290)
- [[Gasoline co-treated with 1-Butanol] results in increased abundance of [the compound co-treated with Polycyclic Aromatic Hydrocarbons]] which results in decreased expression of PCSK9 mRNA (PMID 29432896)
- [Air Pollutants results in increased abundance of the compound] which results in decreased expression of PCTP mRNA (PMID 37586242)
- [Air Pollutants results in increased abundance of the compound] which results in decreased expression of PCYOX1 mRNA (PMID 37586242)
- [Air Pollutants results in increased abundance of the compound] which results in decreased expression of PCYOX1L mRNA (PMID 37586242)
- [Vehicle Emissions results in increased abundance of the compound] which results in decreased expression of PCYT1A mRNA (PMID 36877189)
- [Gasoline results in increased abundance of [the compound co-treated with Polycyclic Aromatic Hydrocarbons]] which results in decreased expression of PCYT2 mRNA (PMID 29432896)
- [Vehicle Emissions results in increased abundance of the compound] which results in decreased expression of PCYT2 mRNA (PMID 36877189)
- [Air Pollutants results in increased abundance of the compound] which results in increased expression of PDAP1 mRNA (PMID 37586242)
- [Air Pollutants results in increased abundance of the compound] which results in decreased expression of PDCD10 mRNA (PMID 37586242)
- [Air Pollutants results in increased abundance of the compound analog] which results in decreased expression of PDCD4 mRNA (PMID 38156290)
- [Air Pollutants results in increased abundance of the compound] which results in decreased expression of PDCD6IP mRNA (PMID 37586242)
- [Vehicle Emissions results in decreased abundance of the compound] inhibits the reaction [Allergens results in decreased expression of PDE1C mRNA] (PMID 38851342)
- [Vehicle Emissions results in increased abundance of the compound] inhibits the reaction [Allergens results in increased expression of PDE1C mRNA] (PMID 38851342)
- [Air Pollutants results in increased abundance of the compound analog] which results in decreased expression of PDE3A mRNA (PMID 38156290)
- [Air Pollutants results in increased abundance of the compound] which results in decreased expression of PDE3A mRNA (PMID 38156290)
- [Air Pollutants results in increased abundance of the compound analog] which results in decreased expression of PDE4B mRNA (PMID 38156290)
- [Air Pollutants results in increased abundance of the compound] which results in decreased expression of PDE4B mRNA (PMID 38156290)
- [[Gasoline co-treated with 1-Butanol] results in increased abundance of [the compound co-treated with Polycyclic Aromatic Hydrocarbons]] which results in decreased expression of PDE4C mRNA (PMID 29432896)
- [Air Pollutants results in increased abundance of the compound analog] which results in decreased expression of PDE4D mRNA (PMID 38156290)
- [Air Pollutants results in increased abundance of the compound] which results in decreased expression of PDE4D mRNA (PMID 38156290)
- [Air Pollutants results in increased abundance of the compound] which results in increased expression of PDE4D mRNA (PMID 37586242)
- [Vehicle Emissions results in increased abundance of the compound] which results in increased expression of PDE4DIP mRNA (PMID 36877189)
- [Air Pollutants results in increased abundance of the compound] which results in decreased expression of PDE5A mRNA (PMID 38156290)
- [Air Pollutants results in increased abundance of the compound analog] which results in decreased expression of PDE6A mRNA (PMID 38156290)
- [Air Pollutants results in increased abundance of the compound] which results in decreased expression of PDE6A mRNA (PMID 38156290)
- [Air Pollutants results in increased abundance of the compound] which results in increased expression of PDE6D mRNA (PMID 34015297)
- [Vehicle Emissions results in increased abundance of the compound] which affects the expression of PDE8A mRNA (PMID 36877189)
- [Air Pollutants results in increased abundance of the compound analog] which results in decreased expression of PDE8B mRNA (PMID 38156290)
- [Air Pollutants results in increased abundance of the compound] which results in decreased expression of PDE8B mRNA (PMID 38156290)
- [Air Pollutants results in increased abundance of the compound analog] which results in increased expression of PDE9A mRNA (PMID 38156290)
- [Air Pollutants results in increased abundance of the compound] which results in increased expression of PDE9A mRNA (PMID 38156290)
- [Air Pollutants results in increased abundance of the compound analog] which results in decreased expression of PDGFB mRNA (PMID 38156290)
- [Air Pollutants results in increased abundance of the compound] which results in decreased expression of PDGFB mRNA (PMID 38156290)
- the compound inhibits the reaction [PDGFB protein binds to PDGFB protein] (PMID 28189646)
- [Air Pollutants results in increased abundance of the compound analog] which results in decreased expression of PDGFC mRNA (PMID 38156290)
- [Air Pollutants results in increased abundance of the compound] which results in decreased expression of PDGFC mRNA (PMID 37586242, 38156290)
- [Air Pollutants results in increased abundance of the compound] which results in decreased expression of PDGFD mRNA (PMID 38156290)
- [Air Pollutants results in increased abundance of the compound analog] which results in decreased expression of PDGFRB mRNA (PMID 38156290)
- [Air Pollutants results in increased abundance of the compound] which results in decreased expression of PDGFRB mRNA (PMID 38156290)
- [Air Pollutants results in increased abundance of the compound analog] which results in decreased expression of PDGFRL mRNA (PMID 38156290)
- [Air Pollutants results in increased abundance of the compound] which results in decreased expression of PDGFRL mRNA (PMID 38156290)
- [Air Pollutants results in increased abundance of the compound] which results in decreased expression of PDHB mRNA (PMID 37586242)
- [[Gasoline co-treated with Ethanol] results in increased abundance of [the compound co-treated with Polycyclic Aromatic Hydrocarbons]] which results in decreased expression of PDHB mRNA (PMID 29432896)
- [Air Pollutants results in increased abundance of the compound] which results in decreased expression of PDHX mRNA (PMID 37586242)
- [[Vehicle Emissions results in increased abundance of the compound] which co-treated with Allergens] results in increased expression of PDHX mRNA (PMID 38851342)
- [Air Pollutants results in increased abundance of the compound] which results in decreased expression of PDIA2 mRNA (PMID 38200189)
- [Air Pollutants results in increased abundance of the compound] which results in increased expression of PDIA2 mRNA (PMID 37586242)
- [[Gasoline co-treated with isobutyl alcohol] results in increased abundance of [the compound co-treated with Polycyclic Aromatic Hydrocarbons]] which results in increased expression of PDIA4 mRNA (PMID 29432896)
- [Air Pollutants results in increased abundance of the compound] which results in decreased expression of PDIA6 mRNA (PMID 37586242)
- [Air Pollutants results in increased abundance of the compound] which results in increased expression of PDIK1L mRNA (PMID 38156290)
- [Air Pollutants results in increased abundance of the compound analog] which results in decreased expression of PDK2 mRNA (PMID 38156290)
- [Air Pollutants results in increased abundance of the compound] which results in decreased expression of PDK2 mRNA (PMID 38156290)
- [Air Pollutants results in increased abundance of the compound] which results in decreased expression of PDK3 mRNA (PMID 38156290)
- [Air Pollutants results in increased abundance of the compound] which results in decreased expression of PDK4 mRNA (PMID 38156290)
- oxidized-L-alpha-1-palmitoyl-2-arachidonoyl-sn-glycero-3-phosphorylcholine promotes the reaction [the compound affects the expression of PDLIM1 mRNA] (PMID 17655762)
- the compound promotes the reaction [oxidized-L-alpha-1-palmitoyl-2-arachidonoyl-sn-glycero-3-phosphorylcholine affects the expression of PDLIM1 mRNA] (PMID 17655762)
- [Vehicle Emissions results in increased abundance of the compound] which results in decreased expression of PDLIM5 mRNA (PMID 36877189)
- [Air Pollutants results in increased abundance of the compound analog] which results in decreased expression of PDLIM7 mRNA (PMID 38156290)
- [Air Pollutants results in increased abundance of the compound] which results in increased expression of PDLIM7 mRNA (PMID 37586242)
- [Air Pollutants results in increased abundance of the compound] which results in decreased expression of PDP1 mRNA (PMID 37586242)
- [Air Pollutants results in increased abundance of the compound analog] which results in decreased expression of PDPN mRNA (PMID 38156290)
- [Air Pollutants results in increased abundance of the compound] which results in decreased expression of PDPN mRNA (PMID 38156290)
- [Vehicle Emissions results in increased abundance of the compound] which results in decreased expression of PDPN mRNA (PMID 36877189)
- [[Gasoline co-treated with 1-Butanol] results in increased abundance of [the compound co-treated with Polycyclic Aromatic Hydrocarbons]] which results in increased expression of PDXP mRNA (PMID 29432896)
- [Air Pollutants results in increased abundance of the compound] which results in decreased expression of PDZD11 mRNA (PMID 37586242)
- [Air Pollutants results in increased abundance of the compound analog] which results in decreased expression of PDZD2 mRNA (PMID 38156290)
- [Air Pollutants results in increased abundance of the compound] which results in decreased expression of PDZD2 mRNA (PMID 38156290)
- [Air Pollutants results in increased abundance of the compound] which results in decreased expression of PDZD7 mRNA (PMID 38156290)
- [Air Pollutants results in increased abundance of the compound] which results in decreased expression of PDZD8 mRNA (PMID 37586242)
- [Air Pollutants results in increased abundance of the compound] which results in decreased expression of PDZK1IP1 mRNA (PMID 38156290)
- [Air Pollutants results in increased abundance of the compound] which results in increased expression of PDZK1IP1 mRNA (PMID 37586242)
- [Air Pollutants results in increased abundance of the compound] which results in decreased expression of PEAR1 mRNA (PMID 37586242)
- [Air Pollutants results in increased abundance of the compound] which results in increased expression of PECAM1 mRNA (PMID 37586242)
- Curcumin inhibits the reaction [the compound results in increased expression of PECAM1 protein] (PMID 29244817)
- [Air Pollutants results in increased abundance of the compound analog] which results in decreased expression of PEG10 mRNA (PMID 38156290)
- [Air Pollutants results in increased abundance of the compound] which results in decreased expression of PEG10 mRNA (PMID 38156290)
- [[Gasoline co-treated with 1-Butanol] results in increased abundance of [the compound co-treated with Polycyclic Aromatic Hydrocarbons]] which results in decreased expression of PEG10 mRNA (PMID 29432896)
- [[Gasoline co-treated with Ethanol] results in increased abundance of [the compound co-treated with Polycyclic Aromatic Hydrocarbons]] which results in decreased expression of PEG10 mRNA (PMID 29432896)
- [Air Pollutants results in increased abundance of the compound] which results in decreased expression of PENK mRNA (PMID 38156290)
- [Air Pollutants results in increased abundance of the compound analog] which results in decreased expression of PER1 mRNA (PMID 38156290)
- [Air Pollutants results in increased abundance of the compound] which results in decreased expression of PER1 mRNA (PMID 38156290)
- [Air Pollutants results in increased abundance of the compound] which results in increased expression of PERM1 mRNA (PMID 37586242)
- [Air Pollutants results in increased abundance of the compound] which results in decreased expression of PERP mRNA (PMID 38156290)
- [Air Pollutants results in increased abundance of the compound] which results in increased methylation of PES1 (PMID 28843141)
- [Vehicle Emissions results in increased abundance of the compound] which results in decreased expression of PES1 mRNA (PMID 36877189)
- [Air Pollutants results in increased abundance of the compound] which results in decreased expression of PET100 mRNA (PMID 38156290)
- [Air Pollutants results in increased abundance of the compound] which results in decreased expression of PEX12 mRNA (PMID 37586242)
- [Air Pollutants results in increased abundance of the compound] which results in decreased expression of PEX3 mRNA (PMID 37586242)
- [Vehicle Emissions results in increased abundance of the compound] which results in increased expression of PEX5 mRNA (PMID 36877189)
- [Air Pollutants results in increased abundance of the compound] which results in decreased expression of PEX7 mRNA (PMID 37586242)
- [Air Pollutants results in increased abundance of the compound] which results in decreased expression of PF4 mRNA (PMID 38200189)

Compound: Particulate Matter (MeSH D052638)
